# CAPN2
Organism: Homo sapiens
Modification: cleavage
Protein name: Calpain-2 catalytic subunit

Substrates and sites (the sources may list a subunit or partner of the modifying enzyme):
1. CASP9: Ile115 [HPRD; PMID 10671558]
2. CDK5R1: Phe98 [HPRD; PMID 10830966]
3. F2RL1: Thr45 [SIGNOR; PMID 10978167]; Val58 [SIGNOR; PMID 10978167]; Gly71 [SIGNOR; PMID 10978167]
4. GRK2: Pro679 [HPRD; PMID 12130691]